Activation, beta-2 adrenergic receptor leads to Increased activity, beta-2 adrenergic receptor
Key event relationship 1079, AOP-Wiki
Upstream event: Activation, beta-2 adrenergic receptor
Downstream event: Increased activity, beta-2 adrenergic receptor

Part of:
- Beta-2 adrenergic agonist activity leading to mesovarian leiomyomas in the rat and mouse (AOP 164)